MNXR157417: Fatty Acid Omega Oxidation (W-Ohc22->C22Dc)

Reaction: 2 NADH (MNXM10) + docosanedioate (MNXM11428) + 3 H(+) (MNXM1) = 22-hydroxydocosanoate (MNXM6761) + 2 NAD(+) (MNXM8) + H2O (WATER)
Mass and charge balanced.
Compounds:
- NADH (MNXM10; chebi:57945), C21H27N7O14P2, charge -2, SMILES NC(=O)C1=CN([C@@H]2O[C@H](COP(=O)([O-])OP(=O)([O-])OC[C@H]3O[C@@H](N4C=NC5=C4N=CN=C5N)[C@H](O)[C@@H]3O)[C@@H](O)[C@H]2O)C=CC1
- docosanedioate (MNXM11428; chebi:76299), C22H40O4, charge -2, SMILES O=C([O-])CCCCCCCCCCCCCCCCCCCCC(=O)[O-]
- H(+) (MNXM1; mnx:PROTON), H, charge 1, SMILES [H+]
- 22-hydroxydocosanoate (MNXM6761; chebi:76304), C22H43O3, charge -1, SMILES O=C([O-])CCCCCCCCCCCCCCCCCCCCCO
- NAD(+) (MNXM8; chebi:57540), C21H26N7O14P2, charge -1, SMILES NC(=O)C1=CC=C[N+]([C@@H]2O[C@H](COP(=O)([O-])OP(=O)([O-])OC[C@H]3O[C@@H](N4C=NC5=C4N=CN=C5N)[C@H](O)[C@@H]3O)[C@@H](O)[C@H]2O)=C1
- H2O (WATER; mnx:WATER), H2O, charge 0, SMILES [H]O[H]

The same reaction in each source database:
- BiGG FAOXOHC22C22DCc (Fatty Acid Omega Oxidation (W-Ohc22->C22Dc)): 2 H+ + 2 Nicotinamide adenine dinucleotide - reduced + Docosanedioicacid = H2O H2O + 2 Nicotinamide adenine dinucleotide + W-Hydroxydocosanoicacid
- VMH FAOXOHC22C22DCc: Water + 2 Nicotinamide adenine dinucleotide + w-hydroxydocosanoicacid => 2 h + 2 Nicotinamide adenine dinucleotide - reduced + docosanedioicacid
